# Cholecystokinin-33
KEGG compound C16133
Also called: CCK-33

## Properties
* Sequence: Lys Ala Pro Ser Gly Arg Met Ser Ile Val Lys Asn Leu Gln Asn Leu Asp Pro Ser His Arg Ile Ser Asp Arg Asp Tyr Met Gly Trp Met Asp Phe-NH2
* Type: Peptide
* Organism: Homo sapiens

## Classification
* Compounds with biological roles > Hormones and transmitters > Peptide hormones > Cholecystokinin
* Bioactive peptides > Non-endocrine glands secretion peptides > Gut peptide

## Comment
* 27 Tyr is modified by sulfonic acid.

## Cross-references
* PubChem: 47205443
* NIKKAJI: J2.798.350B
